Regulator: TXLNG (taxilin gamma)
Species: Homo sapiens
Database: CollecTRI2
Regulator class: candidate transcription cofactor
Content: signed links from curated resources and from text mining of abstracts (ExTRI2); counts in brackets are statements of an increase or a decrease

Repressed targets (8):
- TNF (tumor necrosis factor): ExTRI2; PMID 37028586
- LEP (leptin): ExTRI2; PMID 27906582
- MGP (matrix Gla protein): ExTRI2; PMID 20392257
- FOSL1 (FOS like 1, AP-1 transcription factor subunit): ExTRI2 (0 up, 4 down); PMID 18083929, 20392257
- IL6 (interleukin 6): ExTRI2; PMID 37028586
- MMP9 (matrix metallopeptidase 9): ExTRI2; PMID 20392257
- ATF4 (activating transcription factor 4): ExTRI2 (1 up, 3 down); PMID 37028586, 16831913
- BGLAP (bone gamma-carboxyglutamate protein): ExTRI2 (2 up, 12 down); PMID 19232401, 24375853, 23463631, 16831913, 19016261, 24440290, 18083929, 20392257 and 1 more
